6-(alpha-D-glucosaminyl)-1-phosphatidyl-1D-myo-inositol diacylglycerol-lyase (1,2-cyclic-phosphate-forming)
KEGG reaction R07635

Equation
6-(alpha-D-Glucosaminyl)-1-phosphatidyl-1D-myo-inositol <=> 6-(alpha-D-Glucosaminyl)-1D-myo-inositol 1,2-cyclic phosphate + 1,2-Diacyl-sn-glycerol

Compounds
* 1,2-Diacyl-sn-glycerol (C00641, C5H6O5R2)
* 6-(alpha-D-Glucosaminyl)-1-phosphatidyl-1D-myo-inositol (C04248, C17H28NO17PR2)
* 6-(alpha-D-Glucosaminyl)-1D-myo-inositol 1,2-cyclic phosphate (C16070, C12H22NO12P)

Substrate-product pairs
* 1,2-Diacyl-sn-glycerol / 6-(alpha-D-Glucosaminyl)-1-phosphatidyl-1D-myo-inositol (RC00017)
* 6-(alpha-D-Glucosaminyl)-1-phosphatidyl-1D-myo-inositol / 6-(alpha-D-Glucosaminyl)-1D-myo-inositol 1,2-cyclic phosphate (RC00915)

Enzymes
* glycosylphosphatidylinositol diacylglycerol-lyase (EC 4.6.1.14)

Cross-references
* RHEA: 14336
